Organism: Streptococcus pyogenes serotype M18 (strain MGAS8232)

Sub-pathway: D-alanine from L-alanine
Step 1 of 1: Alanine racemase, gene alr (spyM18_1871), UniProt Q8NZK4, EC 5.1.1.1
  L-alanine = D-alanine [RHEA:20249]
  Cofactors: pyridoxal 5'-phosphate
  Evidence for the pathway: by sequence model

Pathway: D-alanine biosynthesis (amino-acid biosynthesis) in Streptococcus pyogenes serotype M18 (strain MGAS8232).
